# VPS36 (vacuolar protein sorting 36 homolog)

Organism: Homo sapiens
Source: CollecTRI2
Regulator class: candidate transcription cofactor
Content: signed links from curated resources and from text mining of abstracts (ExTRI2); counts in brackets are statements of an increase or a decrease

Activated targets (1):
- ATP2C1 (ATPase secretory pathway Ca2+ transporting 1): ExTRI2; PMID 23933635

Repressed targets (3):
- EGFR (epidermal growth factor receptor): ExTRI2 (0 up, 2 down); PMID 38030597
- RAB27A (RAB27A, member RAS oncogene family): ExTRI2 (1 up, 1 down); PMID 28197629
- RAB27B (RAB27B, member RAS oncogene family): ExTRI2 (1 up, 1 down); PMID 28197629
